# C1z-C8y:C1a-*:C1x+C2y+N2x-C1x+C8y+N4x; N2x-N4x:*-*:C1z+C2y-C8y+C8y
KEGG reaction class RC01294 (atom-type changes at the reaction centre, the different atoms and the matched atoms)

[Substrate-product pairs]
* Precorrin 4 / Precorrin 5

[Reactions]
* S-Adenosyl-L-methionine + Precorrin 4 <=> S-Adenosyl-L-homocysteine + Precorrin 5 (R05181)

[Pathways]
* Porphyrin metabolism (rn00860)
* Metabolic pathways (rn01100)
* Biosynthesis of cofactors (rn01240)

[Orthologs]
* precorrin-4/cobalt-precorrin-4 C11-methyltransferase [EC:2.1.1.133 2.1.1.271] (K05936)
